MMS19-FAM96B complex
Homo sapiens, CORUM

MMS19 binds to MIP18 and protects it from proteasomaldegradation.

Synonyms: MMS19-MIP18 complex
Functions: protein catabolic process
Cell line: HeLa cells; HEK293T cells
Purification: coimmunoprecipitation
Reference: PMID 28178521

Subunits (2):
- CIAO2B (cytosolic iron-sulfur assembly component 2B): Cytosolic iron-sulfur assembly component 2B
- MMS19 (MMS19 cytosolic iron-sulfur assembly component): MMS19 nucleotide excision repair protein homolog
